CLDN12 (Homo sapiens): relations recorded in Comparative Toxicogenomics Database
This database curates links between chemicals and genes. Its gene-to-gene pairs are inferred by rule, often only because both genes are linked to the same chemical, so the cited papers may not show a direct effect.

CLDN12 is affected by 2-methylcholine [PMID 21179406]; 2-palmitoylglycerol [PMID 37199045]; CGP 52608 [PMID 28238834]; Copper [PMID 20971185]; Gold [PMID 25523186]; Lactic Acid [PMID 30851411]; acrolein [PMID 32699268]; alpha-pinene [PMID 32699268]; bisphenol A [PMID 29275510, 34947998]; cadmium dichloride [PMID 25851441]; caffeine [PMID 35688186]; calcitriol [PMID 21592394]; copper(II) sulfate [PMID 19549813]; cyclosporin A [PMID 24907557, 27989131]; diallyl trisulfide [PMID 34995734]; dicrotophos [PMID 28302478]; doxorubicin [PMID 29803840]; formaldehyde [PMID 23649840]; malathion [PMID 37047231]; methylisothiazolinone [PMID 31629900]; ozone [PMID 32699268]; paracetamol [PMID 22230336, 33387578]; phenobarbital [PMID 19159669]; silicon dioxide [PMID 25895662]; sunitinib [PMID 31533062].
CLDN12 is affected by temozolomide [PMID 31758290]; testosterone [PMID 21592394]; tris(2-butoxyethyl) phosphate [PMID 29024780]; troglitazone [PMID 19140230]; valproic acid [PMID 29154799]; volatile organic compound [PMID 32699268].
CLDN12 is in a complex with RORA.